L-leucine biosynthesis in Aspergillus niger

Class: Amino-acid biosynthesis

Sub-pathway: L-leucine from 3-methyl-2-oxobutanoate
Step 3 of 4: 3-isopropylmalate dehydrogenase A, gene leu2A, UniProt P87256, EC 1.1.1.85
  (2R,3S)-3-isopropylmalate + NAD(+) = 4-methyl-2-oxopentanoate + CO2 + NADH [RHEA:32271]
  Cofactors: Mg(2+), Mn(2+)
  Location: Cytoplasm
Step 3 of 4: 3-isopropylmalate dehydrogenase B, gene leu2B, UniProt P87257, EC 1.1.1.85
  (2R,3S)-3-isopropylmalate + NAD(+) = 4-methyl-2-oxopentanoate + CO2 + NADH [RHEA:32271]
  Cofactors: Mg(2+), Mn(2+)
  Location: Cytoplasm
